Epidermal growth factor receptor signaling pathway 5 (Mouse)
GO-CAM causal activity model. Organism: Mus musculus.
Sourced from: gomodel: R-HSA-177929
Gene products: Adam10, Btc, Egfr

Activities:
1. metallodipeptidase activity, enabled by Adam10 [mutant phenotype: PMID 14993236]
   occurs in: plasma membrane [PMID 14993236]
   part of: signaling receptor ligand precursor processing [PMID 14993236]
   is causally upstream of, positive effect (+) step 2 (Btc receptor ligand activity) [mutant phenotype: PMID 14993236]

2. receptor ligand activity, enabled by Btc [direct assay, genetic interaction, sequence orthology: PMID 12399441, PMID 18656477, PMID 8456283]
   occurs in: extracellular region [PMID 12399441, PMID 8456283]
   part of: epidermal growth factor receptor signaling pathway [PMID 18656477, PMID 8456283]
   directly positively regulates (+) step 3 (Egfr transmembrane receptor protein tyrosine kinase activity) [direct assay, genetic interaction, sequence orthology: PMID 12399441, PMID 18656477, PMID 8456283]

3. transmembrane receptor protein tyrosine kinase activity, enabled by Egfr [direct assay, mutant phenotype: PMID 12399441, PMID 8456283]
   occurs in: plasma membrane [PMID 8456283]
   part of: epidermal growth factor receptor signaling pathway [PMID 12399441, PMID 8456283]